Organism: Xenopus tropicalis

Receptors in cell-cell communication lists:
1. ckap4: listed by ConnectomeDB2025; inferred from the human pair; PMID 27322059
2. kremen1: listed by ConnectomeDB2025; inferred from the human pair; PMID 12050670
3. kremen2: listed by ConnectomeDB2025; inferred from the human pair; PMID 12050670
4. lrp4: listed by ConnectomeDB2025; inferred from the human pair; PMID 19936252
5. lrp5: listed by ConnectomeDB2025; inferred from the human pair; PMID 11448771
6. lrp6: listed by ConnectomeDB2025; PMID 11357136, 11433302, 11448771, 20093360

Ligand: dkk1